Relations of Homo sapiens UGCG in HumanCyc, through Pathway Commons
The pairs below are inferred automatically from reactions and complexes. Any citations are for those, not for the pair itself.

UGCG catalyses a step that follows the step catalysed by DEGS1 [PMID 8643456]; GALC [PMID 8643456]; GALE [PMID 8643456, 9973283, 15175331]; GBA1 [PMID 8643456]; GBA2 [PMID 8643456]; GBA3 [PMID 8643456, 17595169]; LCT [PMID 6790523, 8643456]; SLC35D2 [PMID 8643456, 14662772, 15082721, 15607426, 15799713, 23290777]; UGP2 [PMID 8631325, 8643456].
UGCG catalyses a step that precedes the step catalysed by ABCB1 [PMID 8643456, 8898203]; GBA1 [PMID 8643456]; GBA2 [PMID 8643456]; NME1 [PMID 8643456, 9924799]; NME2 [PMID 8643456, 9924799]; NME2P1 [PMID 8643456]; NME3 [PMID 8643456]; NME4 [PMID 8643456, 9098850]; NME5 [PMID 8643456]; NME6 [PMID 8643456]; NME7 [PMID 8643456]; RRM1 [PMID 8643456, 16376858]; RRM2 [PMID 8643456, 16376858]; RRM2B [PMID 8643456].